Reaction: (S)-methylmalonyl-CoA:palmitoyl-[(hydroxy)phthioceranic acid synthase] methylmalonyltransferase (phthioceranyl-[(hydroxy)phthioceranic acid synthase]-forming)
KEGG reaction R12380

[Equation]
8 (S)-Methylmalonyl-CoA + Palmitoyl-[(hydroxy)phthioceranic acid synthase] + 16 NADPH + 16 H+ <=> 8 CoA + C40-Phthioceranyl-[(hydroxy)phthioceranic acid synthase] + 16 NADP+ + 8 CO2 + 8 H2O

[Compounds]
  H2O (C00001, H2O)
  NADPH (C00005, C21H30N7O17P3)
  NADP+ (C00006, C21H29N7O17P3)
  CoA (C00010, C21H36N7O16P3S)
  CO2 (C00011, CO2)
  H+ (C00080, H)
  (S)-Methylmalonyl-CoA (C00683, C25H40N7O19P3S)
  Palmitoyl-[(hydroxy)phthioceranic acid synthase] (C22124, C20H36N2O3SR2)
  C40-Phthioceranyl-[(hydroxy)phthioceranic acid synthase] (C22125, C44H84N2O3SR2)

[Enzymes]
  phthioceranic/hydroxyphthioceranic acid synthase (EC 2.3.1.287)

[Orthologs]
  phthioceranic/hydroxyphthioceranic acid synthase (pks2, K12431)

[Cross-references]
  RHEA: 58907
